S-Nitroso-N-Acetylpenicillamine
Micropogonias undulatus, Comparative Toxicogenomics Database, MeSH D026423

S-Nitroso-N-Acetylpenicillamine results in decreased expression of mRNA:
- CYP1A (PMID 22815834)

S-Nitroso-N-Acetylpenicillamine results in decreased expression of protein:
- CYP1A (PMID 22815834)
